indole
organism not stated, Comparative Toxicogenomics Database, MeSH C030374

Indole analog results in decreased activity of protein:
- PTGES (PMID 21323313)

Interactions in context:
- CYP2A6 protein results in increased metabolism of indole (PMID 16215230)
